L-methionine biosynthesis via de novo pathway in Herminiimonas arsenicoxydans

Class: Amino-acid biosynthesis

Sub-pathway: O-succinyl-L-homoserine from L-homoserine
Step 1 of 1: Homoserine O-succinyltransferase, gene metXS (HEAR0152), UniProt A4G1K0, EC 2.3.1.46
  L-homoserine + succinyl-CoA = O-succinyl-L-homoserine + CoA [RHEA:22008]
  Location: Cytoplasm
  Evidence for the pathway: by sequence model
